Caption: Brief overview of Arabidopsis heterotrimer complexity and functions. The heterotrimer subunits are presented together with functions of in Arabidopsis (; ). Regulation of peroxisomal β-oxidation is a unique function of that was approved in this study. Several peroxisomal proteins, involved in fatty acid β-oxidation and the glyoxylate cycle, have been shown experimentally to be phosphorylated (Supplemental Table S1), as highlighted in red for the type of phosphorylated amino acid (S, Ser; T, Thr; and Y, Tyr). As highlighted by the red arrows, β-oxidation steps including and were found to be potential substrates for a peroxisomal heterotrimer based on the differences between phosphoproteomes of the b’θ mutant and the wild type (this work). For more details, see . The protein abbreviations are as follows: ACX, acyl-CoA oxidase; AIM, enoyl-CoA hydratase; CSY, citrate synthase; ICL, isocitrate lyase; MDH, malate dehydrogenase; MFP, multifunctional protein; and MLS, malate synthase. In glyoxysomes, the acetyl-CoA produced by fatty acid β-oxidation is used as a substrate for the glyoxylate cycle, where succinate is produced and transferred to mitochondria to be metabolized for energy production. Moreover, the peroxisomal ATP-binding cassette transporter (PXA1) and the PEX5, PEX13, and PEX14 were found to be phosphorylated (Supplemental Table S1). The pathway of fatty acid β-oxidation and glyoxylate cycle is modified from the online database ().
Paper: Protein Phosphatase 2A Holoenzyme Is Targeted to Peroxisomes by Piggybacking and Positively Affects Peroxisomal β-Oxidation. Amr R.A. Kataya, et al. Plant Physiol. 2015 Feb;167(2):493-506. PMC4326747, Figure 9
Pathway figure: Brief overview of Arabidopsis  heterotrimer complexity and functions
